# NFKB1,RELA complex

Organism: Homo sapiens

## Subunits
Nuclear factor NF-kappa-B p105 subunit (NFKB1, UniProt P19838). NF-kappa-B is a pleiotropic transcription factor present in almost all cell types and is the endpoint of a series of signal transduction events that are initiated by a vast array of stimuli related to many biological processes such as inflammation, immunity, differentiation, cell growth, tumorigenesis and apoptosis. NF-kappa-B is a homo- or heterodimeric complex formed by the Rel-like domain-containing proteins RELA/p65, RELB, NFKB1/p105, NFKB1/p50, REL and NFKB2/p52 and the heterodimeric p65-p50 complex appears to be most abundant one. The dimers bind at kappa-B sites in the DNA of their target genes and the individual dimers have distinct preferences for different kappa-B sites that they can bind with distinguishable affinity and specificity. Different dimer combinations act as transcriptional activators or repressors, respectively. NF-kappa-B is controlled by various mechanisms of post-translational modification and subcellular compartmentalization as well as by interactions with other cofactors or corepressors. NF-kappa-B complexes are held in the cytoplasm in an inactive state complexed with members of the NF-kappa-B inhibitor (I-kappa-B) family. In a conventional activation pathway, I-kappa-B is phosphorylated by I-kappa-B kinases (IKKs) in response to different activators, subsequently degraded thus liberating the active NF-kappa-B complex which translocates to the nucleus. NF-kappa-B heterodimeric p65-p50 and RelB-p50 complexes are transcriptional activators. The NF-kappa-B p50-p50 homodimer is a transcriptional repressor, but can act as a transcriptional activator when associated with BCL3. NFKB1 appears to have dual functions such as cytoplasmic retention of attached NF-kappa-B proteins by p105 and generation of p50 by a cotranslational processing. The proteasome-mediated process ensures the production of both p50 and p105 and preserves their independent function, although processing of NFKB1/p105 also appears to occur post-translationally. p50 binds to the kappa-B consensus sequence 5'-GGRNNYYCC-3', located in the enhancer region of genes involved in immune response and acute phase reactions. In a complex with MAP3K8, NFKB1/p105 represses MAP3K8-induced MAPK signaling; active MAP3K8 is released by proteasome-dependent degradation of NFKB1/p105.
Transcription factor p65 (RELA, UniProt Q04206). NF-kappa-B is a pleiotropic transcription factor present in almost all cell types and is the endpoint of a series of signal transduction events that are initiated by a vast array of stimuli related to many biological processes such as inflammation, immunity, differentiation, cell growth, tumorigenesis and apoptosis. NF-kappa-B is a homo- or heterodimeric complex formed by the Rel-like domain-containing proteins RELA/p65, RELB, NFKB1/p105, NFKB1/p50, REL and NFKB2/p52 and the heterodimeric p65-p50 complex appears to be most abundant one. The dimers bind at kappa-B sites in the DNA of their target genes and the individual dimers have distinct preferences for different kappa-B sites that they can bind with distinguishable affinity and specificity. Different dimer combinations act as transcriptional activators or repressors, respectively. NF-kappa-B is controlled by various mechanisms of post-translational modification and subcellular compartmentalization as well as by interactions with other cofactors or corepressors. NF-kappa-B complexes are held in the cytoplasm in an inactive state complexed with members of the NF-kappa-B inhibitor (I-kappa-B) family. In a conventional activation pathway, I-kappa-B is phosphorylated by I-kappa-B kinases (IKKs) in response to different activators, subsequently degraded thus liberating the active NF-kappa-B complex which translocates to the nucleus. NF-kappa-B heterodimeric p65-p50 and p65-c-Rel complexes are transcriptional activators. The NF-kappa-B p65-p65 complex appears to be involved in invasin-mediated activation of IL-8 expression. The inhibitory effect of I-kappa-B upon NF-kappa-B the cytoplasm is exerted primarily through the interaction with p65. p65 shows a weak DNA-binding site which could contribute directly to DNA binding in the NF-kappa-B complex. Associates with chromatin at the NF-kappa-B promoter region via association with DDX1. Essential for cytokine gene expression in T-cells (PubMed:15790681).

## Reactions it takes part in
NFKB1,NFKBIA,RELA,Ub Complex with Phosphate => NFKB1,RELA complex + NFKBIA with phosphate
NFKBIA, NFKB1, RELA complex => NFKB1,RELA complex + NFKBIA with phosphate

## Regulation
NFKBIA, NFKB1, RELA complex activates (+) NFKB1,RELA complex
NFKB1,RELA complex activates (+) [p300, CREB complex:NFKB1, RELA complex + acetyl]
NFKB1,RELA complex activates (+) NFKBIA, NFKB1, RELA complex